CDC25A (cell division cycle 25 homolog A (S. pombe))
Signalling relations curated in SPIKE. Organism: Homo sapiens.

Member of: CDC25s (family)
Upstream: MIRLET7B inhibits (-) CDC25A. activity assay [Johnson 2007, PMID 17699775] [Huang 2007, PMID 18026111]
Upstream: E2F6 activates (+) CDC25A by transcription regulation. Generated from Curie catalysis cre1001 and reaction () [Calzone 2008, PMID 18319725]
Upstream: E2F4 activates (+) CDC25A by transcription regulation. CDTYPE:UNKNOWN_TRANSITION
CELLDESIGNER_TYPE: TRANSCRIPTIONGenerated from Curie catalysis cre1103 and reaction (re1103) [Calzone 2008, PMID 18319725]
Upstream: NF-Y activates (+) CDC25A by transcription regulation [Park 2007, PMID 17289878]
Upstream: MAPKAPK2 inhibits (-) CDC25A by phosphorylation [Manke 2005, PMID 15629715]
Upstream: MIR21 inhibits (-) CDC25A. Luciferase activity assay [Wang 2009, PMID 19826040]
Upstream: E2F1 activates (+) CDC25A by transcription regulation. Generated from Curie catalysis cre925 and reaction () [Calzone 2008, PMID 18319725]
Upstream: cyclin B1*/CDC2 activates (+) CDC25A by phosphorylation [Gutierrez 2006, PMID 16647857]
Upstream: CycB-Cdc2 activates (+) CDC25A by phosphorylation [Gutierrez 2006, PMID 16647857]
Upstream: CHEK2 inhibits (-) CDC25A by phosphorylation [Branzei 2008, PMID 18285803]
Upstream: SCF-beta-TrCP inhibits (-) CDC25A by ubiquitination [Gutierrez 2006, PMID 16647857]
Upstream: APC/C-FZR1 inhibits (-) CDC25A by ubiquitination [Gutierrez 2006, PMID 16647857]
Upstream: CSNK1A1 inhibits (-) CDC25A by phosphorylation [Honaker 2010, PMID 20348946] [Piao 2011, PMID 21252624]
Upstream: E2F3 inhibits (-) CDC25A by transcription regulation. Generated from Curie catalysis cre1058 and reaction () [Calzone 2008, PMID 18319725]
Upstream: MIR449B inhibits (-) CDC25A by mrna stability [Wan 2011, PMID 21741842] [Yang 2009, PMID 19833767] [Wang 2009, PMID 19826040]
Upstream: MIR449A inhibits (-) CDC25A by mrna stability [Yang 2009, PMID 19833767] [Wan 2011, PMID 21741842] [Wang 2009, PMID 19826040]
Upstream: CHEK1 inhibits (-) CDC25A by phosphorylation [Jin 2008, PMID 18480045] [Donzelli 2004, PMID 14752276]
Upstream: 14-3-3 inhibits (-) the regulation of CDK2 by CDC25A by physical interaction, acting on CDC25A [Mohammad 2009, PMID 19481982]
Upstream: USP17L2 activates (+) CDC25A by deubiqitination [Pereg 2010, PMID 20228808]
Upstream: NEK11 inhibits (-) CDC25A by phosphorylation [Piao 2011, PMID 21252624] [Busino 2004, PMID 15021892] [Melixetian 2009, PMID 19734889]
Upstream: ROCK1 inhibits (-) CDC25A by phosphorylation [Bhowmick 2003, PMID 14657354]
Upstream: FOXM1 activates (+) CDC25A by transcription regulation [Costa 2005, PMID 15689977]
Upstream: MAPK14 inhibits (-) CDC25A by phosphorylation [Madlener 2009, PMID 19289404]
Upstream: FOXM1 regulates (effect not stated) CDC25A by transcription regulation [Wang 2001, PMID 11572993] [Wang 2001, PMID 11391529] [Wang 2005, PMID 16314512]
Upstream: MYC activates (+) CDC25A by transcription regulation [Luscher B 2001, PMID 11602341]
Upstream: E2F1-3 activates (+) CDC25A by transcription regulation [Kel AE 2001, PMID 11491305]
Upstream: CSNK1E inhibits (-) CDC25A by phosphorylation [Piao 2011, PMID 21252624]
Downstream: CDC25A regulates (effect not stated) CDK1 by dephosphorylation. Extracted automatically from Kegg XML filespath:hsa04110
Downstream: CDC25A regulates (effect not stated) CDK2 by dephosphorylation. Extracted automatically from Kegg XML filespath:hsa04110
Downstream: CDC25A activates (+) CDK1 by dephosphorylation [Timofeev 2010, PMID 20360007]
Downstream: CDC25A activates (+) CycB-Cdc2 by dephosphorylation, acting on CDK1 [Lindqvist 2009, PMID 19364923] [Timofeev 2010, PMID 20360007]
Downstream: CDC25A activates (+) CDK2 by dephosphorylation [Luscher B 2001, PMID 11602341]
Interacts with: CDK2 (IP) [PMID 16189514]; ROCK1 [PMID 14657354]; RAF1 (IP) [PMID 16189514]; NAA10 (IP) [PMID 16189514]; CCNA1 (IP) [PMID 16189514]; YWHAB (IP) [PMID 16189514]; YWHAZ [PMID 15161933]; YWHAE (IP) [PMID 14559997, 16189514]; CHEK2 [PMID 10724175]; FBXW11 [PMID 14603323]; OTX2 (IP) [PMID 16713569]; BTRC [PMID 14603323]